L-methionine biosynthesis via salvage pathway in Syntrophotalea carbinolica (strain DSM 2380 / NBRC 103641 / GraBd1) (Pelobacter carbinolicus)

Class: Amino-acid biosynthesis

Sub-pathway: L-methionine from S-methyl-5-thio-alpha-D-ribose 1-phosphate
Step 1 of 6: Methylthioribose-1-phosphate isomerase, gene mtnA (Pcar_2170), UniProt Q3A2J8, EC 5.3.1.23
  5-(methylsulfanyl)-alpha-D-ribose 1-phosphate = 5-(methylsulfanyl)-D-ribulose 1-phosphate [RHEA:19989]
  Evidence for the pathway: by sequence model
